General pathway for phosphatidylinositide (PI) synthesis
Phylogenomics of phosphoinositide lipid kinases: perspectives on the evolution of second messenger signaling and drug discovery. James R Brown, et al. BMC Evol Biol. 2011;11:4-4. PMC3024228, F1

General pathway for phosphatidylinositide (PI) synthesis. Major PI types with phosphorylation sites labeled (3,4,5 in red) are shown along with the phophorylation and dephosphorylation reactions catalyzed by different phosphoinositide kinase (PIK) types and phosphatases, respectively. Figure partially adapted from Figure 1 of Weernink et al. [].

Automatic matches of the figure's words to Homo sapiens gene names (unchecked): PIKFYVE, PI3, PTEN
Automatic matches of the figure's words to Mus musculus gene names (unchecked): oh, Dh, Pikfyve, Pten
